EPA, but not AA, therapy induces adaptive autophagy in Dex-induced apoptotic mBMMSCs and maintains the proliferative ability via GPR120-mediated AMPK-mTOR signaling pathway
Eicosapentaenoic acid attenuates dexamethasome-induced apoptosis by inducing adaptive autophagy via GPR120 in murine bone marrow-derived mesenchymal stem cells. B Gao, et al. Cell Death Dis. 2016 May;7(5):e2235. PMC4917672, F6

EPA, but not AA, therapy induces adaptive autophagy in Dex-induced apoptotic mBMMSCs and maintains the proliferative ability via GPR120-mediated AMPK-mTOR signaling pathway. Under the circumstance of Dex-induced apoptotic cell death, the downstream targets of GPR120 are highly involved in anti-apoptosis and autophagy-induction process when GPR120 is activated by EPA,. In detail, GPR120 activates Ras-Erk1/2 cascade to inhibit Dex-induced apoptosis and modulates AMPK/mTOR to induce cell autophagy. However, EPA treatment alone without Dex is unable to induce much autophagy, which indicates the effect of EPA in inducing adaptive autophagy when cells are suffering Dex-induced apoptotic cell death

Possible Homo sapiens genes, matched automatically to the figure's text: PRKAG2, PRKAA2, KRAS, NRAS, HRAS, PRKAB2, PRKAG1, PRKAG3, PRKAA1, MTOR, PRKAB1, MAPK3, FFAR4, MAPK1
